MNXR137385: Hypothetical enzyme

Reaction: D-glyceraldehyde 3-phosphate + H(+) + pyruvate + H2O = CO2 + 1-deoxy-D-xylulose + phosphate
Mass and charge balanced.
Compounds:
- D-glyceraldehyde 3-phosphate (MNXM1372045; chebi:59776), C3H5O6P, charge -2, SMILES O=C[C@H](O)COP(=O)([O-])[O-]
- H(+) (MNXM1; mnx:PROTON), H, charge 1, SMILES [H+]
- pyruvate (MNXM23; chebi:15361), C3H3O3, charge -1, SMILES CC(=O)C(=O)[O-]
- H2O (WATER; mnx:WATER), H2O, charge 0, SMILES [H]O[H]
- CO2 (MNXM13; chebi:16526), CO2, charge 0, SMILES O=C=O
- 1-deoxy-D-xylulose (MNXM732962; chebi:28354), C5H10O4, charge 0, SMILES CC(=O)[C@@H](O)[C@H](O)CO
- phosphate (MNXM9; chebi:43474), HO4P, charge -2, SMILES [H]OP(=O)([O-])[O-]

The same reaction in each source database:
- ModelSEED rxn13147 (Hypothetical enzyme; U71): H2O + Pyruvate + H+ + Glyceraldehyde3-phosphate = Phosphate + CO2 + 1-Deoxy-D-xylulose
